Kinetic measurements of one enzymatic reaction
Rhodococcus globerulus: Ammonia-lyases (EC 4.3.1), oxd (Q76EV4). Source: A gene cluster responsible for alkylaldoxime metabolism coexisting with nitrile hydratase and amidase in Rhodococcus globerulus A-4 (PMID 14556637).
  forward direction; recombinant; pH 7, 30 °C; Km(Cyclohexanecarboaldoxime) 0.00113 M, Vmax/Km(Cyclohexanecarboaldoxime) 0.0057 katal M^-1 g^-1, concentration(Cyclohexanecarboaldoxime) 0.005 M, Vmax 6.433e-06 katal g^-1

Reaction: Cyclohexanecarboaldoxime <-> H2O + Cyclohexanecarbonitrile (SABIO-RK)